Organism: Pseudomonas aeruginosa PAO1
Source: PAMDB

Proteins
Uroporphyrinogen decarboxylase (hemE, PA5034); probable magnesium chelatase (PA2942); Coproporphyrinogen-III oxidase, aerobic (hemF, PA0024); Oxygen-independent coproporphyrinogen-III oxidase (hemN, PA1546); Oxygen-independent coproporphyrinogen-III oxidase-like protein yggW (yggW, PA0386)

Metabolites
chlorophyllide+a; 131-hydroxy-magnesium-protoporphyrin+IX+13-monomethyl+ester; 131-oxo-magnesium-protoporphyrin+IX+13-monomethyl+ester; NADP+; protochlorophyllide+a; 2,4-divinyl+protochlorophyllide+a; NADPH; S-adenosyl-L-methionine; S-adenosyl-L-homocysteine; magnesium-protoporphyrin+IX+13-monomethyl+ester; H2O; ATP; Mg-protoporphyrin; phosphate; ADP; H+; uroporphyrinogen-III; coproporphyrinogen+III; CO2; oxygen; protoporphyrinogen+IX; protoporphyrin+IX; hydrogen+peroxide

Pathway: chlorophyllide a biosynthesis III (aerobic, light independent) (PWY-7159)